Candidate Caenorhabditis elegans genes, from OCR of the figure and alias matching: cav-1, mec-4, akt-1, mfb-1, daf-16

Caption: Regulation of mechanotransduction in the TRNs. MFB-1-dependent ubiquitination and removal of MEC-4 mediates the change in touch sensitivity by both integrin (green pathway) and insulin signaling (red pathway). Integrin signaling may increase MEC-4 activity through additional pathways (green dotted pathway and “?”). The same pathway also partially contributes to less sensitivity in the posterior TRNs (blue pathway). Dashed lines indicate that the signaling strength is reduced in the specific conditions/cells. Dotted lines indicate the hypothesized pathway. In the posterior TRNs, the size of the labels of proteins indicates the relative abundance (or activity) of that protein compared with the anterior TRNs under normal conditions.
Paper: Regulation of Mechanosensation in C. elegans through Ubiquitination of the MEC-4 Mechanotransduction Channel. , et al. J Neurosci. 2015 Feb 4;35(5):2200-2212. PMC4315841, F9
Pathway figure: Regulation of mechanotransduction in the TRNs
